mucin degradation locus of Bacteroides thetaiotaomicron (PUL0376)

Experimentally studied polysaccharide utilization locus (dbCAN-PUL).
Substrate: mucin
Direction: degradation
Organism: Bacteroides thetaiotaomicron
Genome: AE015928.1, 3502745-3522095
Loci: BT_2818-BT_2826
Evidence: microarray, qPCR
PMID: 18996345
CAZyme families: GH16_3,GH18
Paper: Mucosal glycan foraging enhances fitness and transmission of a saccharolytic human gut bacterial symbiont. 18996345, Cell Host Microbe. 2008 Nov 13;4(5):447-57. doi: 10.1016/j.chom.2008.09.007.

The distal human gut is a microbial bioreactor that digests complex carbohydrates. The strategies evolved by gut microbes to sense and process diverse glycans have important implications for the assembly and operation of this ecosystem. The human gut-derived bacterium Bacteroides thetaiotaomicron forages on both host and dietary glycans. Its ability to target these substrates resides in 88 polysaccharide utilization loci (PULs), encompassing 18% of its genome. Whole genome transcriptional profiling and genetic tests were used to define the mechanisms underlying host glycan foraging in vivo and in vitro. PULs that target all major classes of host glycans were identified. However, mucin O-glycans are the principal host substrate foraged in vivo. Simultaneous deletion of five genes encoding ECF-sigma transcription factors, which activate mucin O-glycan utilization, produces defects in bacterial persistence in the gut and in mother-to-offspring transmission. Thus, PUL-mediated glycan catabolism is an important component in gut colonization and may impact microbiota ecology.

Genes in order:

BT_2818, 1-3174 (+): transporter, TC 1.B.14.6.1
BT_2819, 3186-4943 (+): SusD homolog
BT_2820, 4973-7753 (+): transporter, TC 1.B.14.6.2
BT_2821, 7776-9497 (+): SusD homolog
BT_2822, 9529-11007 (+): conserved hypothetical protein
BT_2823, 11035-12510 (+): conserved hypothetical protein
BT_2824, 12607-13725 (+): CAZyme, GH16_3
BT_2825, 13851-14894 (+): CAZyme, GH18
BT_2826, 15434-19351 (-): transcription factor, HTH_AraC,HTH_AraC,DBD-SUPERFAMILY + 0035607,DBD-SUPERFAMILY + 0035607